Curated chemical-gene interactions, Comparative Toxicogenomics Database
Organism: Mus musculus

The compound results in increased expression of mRNA:
- Acly, Bcl2l14, C1galt1c1, Cd9, Cdc14b, Cep164, Ckap5, Cryzl1, Dusp14, Dyrk1a, Ero1a, Esyt2, Fos, Hprt1, Isg20, Laptm4a, Lgals3, Map1lc3a, Mcub, Myb, Natd1, Ncapd3, Pea15a, Plpp3, Ptpn14, Rfk, Rlim, Rnf121, Rnh1, Samd4, Sdr39u1, Sec61a2, Serpinb6a, Slc38a1, Tab2, Tlcd1, Tmem116, Ufd1, Upp1, Yy1, Zfp207, Zfp260 (PMID 25270620)

The compound results in decreased expression of mRNA:
- Cers6, Dicer1, Dusp12, Fam120c, Guk1, Hnrnpa0, Id3, Kansl1l, Lrrc34, Mif4gd, Mrpl36, Mrps12, Mybl2, Nkx6-3, Nr0b1, Polr1h, Porcn, Psmg3, Ptpn3, Rbbp5, Rbpms, Sec22a, Slc37a1, Srp9, Srsf6, Ssu72, Tmed10, Tmem11, Tmem222, Tns1, Tstd1, Yipf1, Zdhhc8, Zmynd12 (PMID 25270620)

The compound results in decreased activity of protein:
- Nfe2l2 (PMID 30114225)

Interactions in context:
- [the compound results in decreased activity of PPP1CC protein] which affects the localization of CALR protein (PMID 17187072)
- the compound inhibits the reaction [Glucose affects the localization of PDX1 protein] (PMID 11574405)

Compound: calyculin A (MeSH C059041)
